Metabolism of xenobiotics by cytochrome P450 in Geobacillus icigianus
Subsystem of Kulyashov2020 - Genome-Scale Metabolic Model for Geobacillus icigianus (BioModels BIOMD0000001091), a genome-scale metabolic model of Geobacillus icigianus. It holds 1 reaction and 8 genes.
The model assigns no subsystems; reactions are grouped by the KEGG pathway of their KEGG reaction, so a group may be only a fragment of its pathway.

1. trichloroethanol:NAD+ oxidoreductase, EC 1.1.1.1
   Chloral hydrate + H+ + NADH <-> Trichloroethanol + H2O + NAD  (cytosol)
   Genes: KFX34733.1 and KFX34691.1 and KFX31005.1 and KFX31594.1 and EP10_06275 and EP10_06035 and KFX36073.1 and EP10_18160